Organism: Homo sapiens

Regulation collected from pathway and interaction resources:
NUDT21 (Cleavage and polyadenylation specificity factor subunit 5) activates [this gene product] [HINT, HPRD, HuRI, IntAct, SPIKE, Wang; PMID 26496610, 16189514, 25416956, 17145710]
Signalling regulators without a cited paper, each activates [this gene product]: CLP1, PCF11 [Wang]
Binding partners, no direction known: ATXN1 [HPRD, Lit-BM-17, SPIKE; PMID 16713569]; DVL2 [HPRD, SPIKE; PMID 16189514, 16713569]; EWSR1 [HPRD, SPIKE; PMID 16189514, 16713569]; GCC1 [HPRD, SPIKE; PMID 16189514, 16713569]; NCK2 [HPRD, HuRI, IntAct, SPIKE; PMID 16189514, 25416956, 16713569]; PRMT2 [HPRD, SPIKE; PMID 16189514, 16713569]; RBM10 [HINT, HuRI, IntAct; PMID 26871637, 32296183]; RBM10 [HINT, HuRI, IntAct; PMID 26871637, 32296183]; SORBS3 [HPRD, SPIKE; PMID 16189514, 17145710]; TLE5 [HuRI, InnateDB; PMID 25416956]; U2AF2 [HPRD, IntAct, Lit-BM-17, SPIKE; PMID 17024186]; WBP4 [DOMINO, HINT, SPIKE; PMID 16055720, 34133714]; WWOX [DOMINO, SPIKE; PMID 16055720]

Intercellular roles and location: intracellular

Target: CPSF7
Identifier: Q8N684
Protein name: Cleavage and polyadenylation specificity factor subunit 7